CD4
Organism: Homo sapiens
Protein name: T-cell surface glycoprotein CD4

Ligands in cell-cell communication lists:
- IL16 (Pro-interleukin-16): listed by Baccin 2019 (via LIANA), CellChatDB (via LIANA), CellChatDB v2, CellTalkDB, Cellinker (via LIANA), ConnectomeDB2025, EMBRACE (via LIANA), ICELLNET (via LIANA), ICELLNET v2, Kirouac 2010 (via LIANA), LIANA consensus, LRdb, NicheNet v1, NicheNet v2, OmniPath ligrecextra, Pavlicev 2017, Qiao 2014, Ramilowski 2015, connectomeDB2020, iTALK; IL16 signalling; secreted signaling; KEGG: hsa04060; Cytokine; secreted ligand; literature supported; stimulation; cytokine; PMID 10438516, 7615501, 1851800, 7910967, 10479680, 16189514
- CXCL12 (Stromal cell-derived factor 1): listed by CellTalkDB, Cellinker (via LIANA), ConnectomeDB2025, EMBRACE (via LIANA), LIANA consensus, LRdb, NicheNet v1, NicheNet v2, OmniPath ligrecextra, Ramilowski 2015, connectomeDB2020, iTALK; secreted ligand; literature supported; predicted; cytokine; PMID 10600606
- PIP (Prolactin-inducible protein): listed by Baccin 2019 (via LIANA), CellTalkDB, Cellinker (via LIANA), ConnectomeDB2025, LIANA consensus, LRdb, NicheNet v2, OmniPath ligrecextra, Ramilowski 2015, connectomeDB2020, iTALK; secreted ligand; literature supported; PMID 10820003, 16189514
- SLPI (Antileukoproteinase): listed by CellTalkDB, EMBRACE (via LIANA), LIANA consensus, LRdb, NicheNet v2, OmniPath ligrecextra, Ramilowski 2015, iTALK; putative; PMID 32196115
- HLA-DRA (HLA class II histocompatibility antigen, DR alpha chain): listed by CellChatDB (via LIANA), CellChatDB v2, ConnectomeDB2025, LIANA consensus, NicheNet v1, NicheNet v2, OmniPath ligrecextra; MHC-II signalling; cell-cell contact; KEGG: hsa04514; PMID 11535811, 22431638, 21900604
- HLA-DMA (HLA class II histocompatibility antigen, DM alpha chain): listed by CellChatDB (via LIANA), CellChatDB v2, LIANA consensus, NicheNet v1, NicheNet v2, OmniPath ligrecextra; MHC-II signalling; cell-cell contact; KEGG: hsa04514; stimulation
- HLA-DRB1 (HLA class II histocompatibility antigen, DRB1 beta chain): listed by CellChatDB (via LIANA), CellChatDB v2, ConnectomeDB2025, LIANA consensus, OmniPath ligrecextra, iTALK; MHC-II signalling; cell-cell contact; KEGG: hsa04514; PMID 1574119, 22431638, 21900604
- HLA-G (HLA class I histocompatibility antigen, alpha chain G): listed by CellTalkDB, LIANA consensus, LRdb, OmniPath ligrecextra, Ramilowski 2015, iTALK; putative; PMID 32196115
- HLA-DMB (HLA class II histocompatibility antigen, DM beta chain): listed by CellChatDB (via LIANA), CellChatDB v2, LIANA consensus, NicheNet v2, OmniPath ligrecextra; MHC-II signalling; cell-cell contact; KEGG: hsa04514; stimulation
- HLA-DOB (HLA class II histocompatibility antigen, DO beta chain): listed by CellChatDB (via LIANA), CellChatDB v2, LIANA consensus, NicheNet v2, OmniPath ligrecextra; MHC-II signalling; cell-cell contact; KEGG: hsa04514; stimulation
- HLA-DPB1 (HLA class II histocompatibility antigen, DP beta 1 chain): listed by CellChatDB (via LIANA), CellChatDB v2, LIANA consensus, NicheNet v2, OmniPath ligrecextra; MHC-II signalling; cell-cell contact; KEGG: hsa04514; stimulation
- HLA-DQA1 (HLA class II histocompatibility antigen, DQ alpha 1 chain): listed by CellChatDB (via LIANA), CellChatDB v2, LIANA consensus, NicheNet v2, OmniPath ligrecextra; MHC-II signalling; cell-cell contact; KEGG: hsa04514; stimulation
- HLA-DQA2 (HLA class II histocompatibility antigen, DQ alpha 2 chain): listed by CellChatDB (via LIANA), CellChatDB v2, LIANA consensus, NicheNet v2, OmniPath ligrecextra; MHC-II signalling; cell-cell contact; KEGG: hsa04514; stimulation; PMID 11535811
- HLA-DQB1 (HLA class II histocompatibility antigen, DQ beta 1 chain): listed by CellChatDB (via LIANA), CellChatDB v2, LIANA consensus, NicheNet v2, OmniPath ligrecextra; MHC-II signalling; cell-cell contact; KEGG: hsa04514; stimulation; PMID 11535811, 16189514
- HLA-DRB3 (HLA class II histocompatibility antigen, DR beta 3 chain): listed by CellChatDB (via LIANA), CellChatDB v2, LIANA consensus, NicheNet v2, OmniPath ligrecextra; MHC-II signalling; cell-cell contact; KEGG: hsa04514; stimulation
- HLA-DRB4 (HLA class II histocompatibility antigen, DR beta 4 chain): listed by CellChatDB (via LIANA), CellChatDB v2, LIANA consensus, NicheNet v2, OmniPath ligrecextra; MHC-II signalling; cell-cell contact; KEGG: hsa04514; stimulation
- HLA-DRB5 (HLA class II histocompatibility antigen, DR beta 5 chain): listed by CellChatDB (via LIANA), CellChatDB v2, LIANA consensus, NicheNet v2, OmniPath ligrecextra; MHC-II signalling; cell-cell contact; KEGG: hsa04514; stimulation
- HLA-DOA (HLA class II histocompatibility antigen, DO alpha chain): listed by CellChatDB (via LIANA), CellChatDB v2, NicheNet v2, OmniPath ligrecextra; MHC-II signalling; cell-cell contact; KEGG: hsa04514; stimulation
- HLA-DPA1 (HLA class II histocompatibility antigen, DP alpha 1 chain): listed by CellChatDB (via LIANA), CellChatDB v2, LIANA consensus, OmniPath ligrecextra; MHC-II signalling; cell-cell contact; KEGG: hsa04514; stimulation; PMID 16189514, 12899833
- CD28 (T-cell-specific surface glycoprotein CD28): listed by NicheNet v1, NicheNet v2; predicted
- PTPRC (Receptor-type tyrosine-protein phosphatase C): listed by NicheNet v1, NicheNet v2; predicted
- SIGLEC7 (Sialic acid-binding Ig-like lectin 7): listed by Cellinker (via LIANA), NicheNet v2
- ANXA1 (Annexin A1): listed by NicheNet v1; predicted
- APOB (Apolipoprotein B-100): listed by NicheNet v1; predicted
- ARF1 (ADP-ribosylation factor 1): listed by NicheNet v1; predicted
- AVP (Vasopressin-neurophysin 2-copeptin): listed by NicheNet v1; predicted
- CD2 (T-cell surface antigen CD2): listed by NicheNet v1; predicted
- CD274 (Programmed cell death 1 ligand 1): listed by NicheNet v1; predicted
- EGF (Pro-epidermal growth factor): listed by NicheNet v1; predicted
- PDCD1LG2 (Programmed cell death 1 ligand 2): listed by NicheNet v1; predicted
- RPS19 (Small ribosomal subunit protein eS19): listed by NicheNet v1; predicted
- SELL (L-selectin): listed by NicheNet v1; predicted
- SIGLEC6 (Sialic acid-binding Ig-like lectin 6): listed by NicheNet v2
- TF (Serotransferrin): listed by NicheNet v1; predicted
- WNT5A (Protein Wnt-5a): listed by NicheNet v1; predicted
- interleukin 16 (IL16): listed by Kirouac 2010